SLC19A1: pathway-derived functional interactions
Reactome functional interaction network. Organism: Homo sapiens.

- SLC19A1 is acted on by [expression control] ATF1, CREB1, ETS1, FOS, STAT3, TFAP2A, USF1, USF2.